EMR1: innate immunity interactions
Curated in InnateDB. Organism: Homo sapiens.

- EMR1 interacts with SPI1 (physical association). chromatin immunoprecipitation assay, monocyte, peripheral blood, PMID 15533720
- EMR1 physically interacts with Sfpi1 (physical interaction). electrophoretic mobility shift assay, PMID 15533720